Relations of Homo sapiens MAGOH-DT in Comparative Toxicogenomics Database, through Pathway Commons

MAGOH-DT is affected by 17beta-estradiol [PMID 31614463].